GINsim logical model, repository ArnauMontagud/CSB2025: PKN


Species
- TNFa: levels 0-1; fixed
- EGF: levels 0-1; fixed
- IL6: levels 0-1; fixed
- IGF_1: levels 0-1; fixed
- Survival: levels 0-1
- Cell_cycle: levels 0-1
- MYC: levels 0-1
- Caspase8: levels 0-1. Description: Involved in the activation cascade of caspases responsible for apoptosis execution.   HGNC: CASP3 CASP7   Uniprot: P42574 (CASP3_HUMAN) P55210 (CASP7_HUMAN)   Observation: Expressed in AGS. No known mutations in AGS. Caspase 3 reported to be inactive in unperturbed AGS cells in 4 publications (PMID 22963678, 22961809, 21245990, 19755509)
- Caspase9: levels 0-1. Description: Involved in the activation cascade of caspases responsible for apoptosis execution.   HGNC: CASP3 CASP7   Uniprot: P42574 (CASP3_HUMAN) P55210 (CASP7_HUMAN)   Observation: Expressed in AGS. No known mutations in AGS. Caspase 3 reported to be inactive in unperturbed AGS cells in 4 publications (PMID 22963678, 22961809, 21245990, 19755509)
- p53: levels 0-1
- AR: levels 0-1
- AKT: levels 0-1
- EGFR: levels 0-1
- RPS6: levels 0-1
- IKKa: levels 0-1
- Jak: levels 0-1
- TNFR: levels 0-1
- mTOR: levels 0-1
- RAS: levels 0-1
- Stat3: levels 0-1
- PI3K: levels 0-1
- NFkB: levels 0-1
- GSK3a: levels 0-1
- IL6R: levels 0-1
- HSP27: levels 0-1
- p38: levels 0-1
- Rac: levels 0-1
- beta_catenin: levels 0-1
- MEK: levels 0-1
- ERK1_2: levels 0-1
- JNK: levels 0-1
- IGF1_R: levels 0-1
- DHT: levels 0-1
- Stress: levels 0-1

Logical rules
- Survival: level 1 if (Cell_cycle and not MYC and not Caspase8 and not Caspase9) or (Cell_cycle and MYC and not Caspase8) or (Cell_cycle and MYC and Caspase8 and not Caspase9); otherwise 0
   inputs: MYC (activates), Caspase8 (inhibits), Cell_cycle (activates), Caspase9 (inhibits)
- Cell_cycle: level 1 if (not RPS6 and ERK1_2) or RPS6; otherwise 0
   inputs: RPS6 (activates), ERK1_2 (activates)
- MYC: level 1 if (not AR and not beta_catenin and JNK) or (not AR and beta_catenin) or AR; otherwise 0
   inputs: beta_catenin (activates), JNK (activates), AR (activates)
- Caspase8: level 1 if TNFR:1; otherwise 0
   inputs: TNFR (activates)
   PMID 22963678, PMID 22961809, PMID 21245990, PMID 19755509
- Caspase9: level 1 if p53:1; otherwise 0
   inputs: p53 (activates)
   PMID 22963678, PMID 22961809, PMID 21245990, PMID 19755509
- p53: level 1 if not NFkB and p38:1; otherwise 0
   inputs: NFkB (inhibits), p38 (activates)
- AR: level 1 if not DHT and AKT:1; otherwise 0
   inputs: DHT (activates), AKT (activates)
- AKT: level 1 if PI3K:1; otherwise 0
   inputs: PI3K (activates)
- EGFR: level 1 if EGF:1; otherwise 0
   inputs: EGF (activates)
- RPS6: level 1 if mTOR; otherwise 0
   inputs: mTOR (activates)
- IKKa: level 1 if not p53 and TNFR:1; otherwise 0
   inputs: p53 (inhibits), TNFR (activates)
- Jak: level 1 if IL6R:1; otherwise 0
   inputs: IL6R (activates)
- TNFR: level 1 if TNFa:1; otherwise 0
   inputs: TNFa (activates)
- mTOR: level 1 if AKT; otherwise 0
   inputs: AKT (activates)
- RAS: level 1 if (not EGFR and Jak) or EGFR; otherwise 0
   inputs: Jak (activates), EGFR (activates)
- Stat3: level 1 if Jak:1; otherwise 0
   inputs: Jak (activates)
- PI3K: level 1 if (not AR and not EGFR and IGF1_R) or (not AR and EGFR) or AR; otherwise 0
   inputs: IGF1_R (activates), AR (activates), EGFR (activates)
- NFkB: level 1 if IKKa:1; otherwise 0
   inputs: IKKa (activates)
- GSK3a: level 1 if not AKT; otherwise 0
   inputs: AKT (inhibits)
- IL6R: level 1 if IL6:1; otherwise 0
   inputs: IL6 (activates)
- HSP27: level 1 if p38; otherwise 0
   inputs: p38 (activates)
- p38: level 1 if Rac; otherwise 0
   inputs: Rac (activates)
- Rac: level 1 if (not RAS and Stress) or RAS; otherwise 0
   inputs: RAS (activates), Stress (activates)
- beta_catenin: level 1 if not GSK3a; otherwise 0
   inputs: GSK3a (inhibits)
- MEK: level 1 if RAS; otherwise 0
   inputs: RAS (activates)
- ERK1_2: level 1 if MEK; otherwise 0
   inputs: MEK (activates)
- JNK: level 1 if (not TNFR and Rac) or TNFR; otherwise 0
   inputs: Rac (activates), TNFR (activates)
- IGF1_R: level 1 if IGF_1:1; otherwise 0
   inputs: IGF_1 (activates)